SLC9C2 (Homo sapiens): relations recorded in HumanCyc
The pairs below are inferred automatically from reactions and complexes. Any citations are for those, not for the pair itself.

SLC9C2 catalyses a step that follows the step catalysed by ATP1A1 [PMID 2430951, 2477373, 2536298, 2559024, 2838329, 7631746 and 12 more]; ATP1A2 [PMID 2430951, 2477373, 2536298, 2559024, 2838329, 7631746 and 12 more]; ATP1A3 [PMID 2430951, 2477373, 2536298, 2559024, 2838329, 7631746 and 12 more]; ATP1A4 [PMID 2430951, 2477373, 2536298, 2559024, 2838329, 7631746 and 12 more]; ATP1B1 [PMID 2430951, 2477373, 2536298, 2559024, 2838329, 7631746 and 12 more]; ATP1B2 [PMID 2430951, 2477373, 2536298, 2559024, 2838329, 7631746 and 12 more]; ATP1B3 [PMID 2430951, 2477373, 2536298, 2559024, 2838329, 7631746 and 12 more]; FXYD2 [PMID 2430951, 2477373, 2536298, 2559024, 2838329, 7631746 and 12 more]; NKAIN1; NKAIN2; NKAIN3; NKAIN4; SLC24A2; SLC24A3; SLC24A4; SLC24A5; SLC8A1; SLC8A2.
SLC9C2 catalyses a step that precedes the step catalysed by ATP1A1 [PMID 2430951, 2477373, 2536298, 2559024, 2838329, 7631746 and 12 more]; ATP1A2 [PMID 2430951, 2477373, 2536298, 2559024, 2838329, 7631746 and 12 more]; ATP1A3 [PMID 2430951, 2477373, 2536298, 2559024, 2838329, 7631746 and 12 more]; ATP1A4 [PMID 2430951, 2477373, 2536298, 2559024, 2838329, 7631746 and 12 more]; ATP1B1 [PMID 2430951, 2477373, 2536298, 2559024, 2838329, 7631746 and 12 more]; ATP1B2 [PMID 2430951, 2477373, 2536298, 2559024, 2838329, 7631746 and 12 more]; ATP1B3 [PMID 2430951, 2477373, 2536298, 2559024, 2838329, 7631746 and 12 more]; FXYD2 [PMID 2430951, 2477373, 2536298, 2559024, 2838329, 7631746 and 12 more]; NKAIN1; NKAIN2; NKAIN3; NKAIN4; SLC24A2; SLC24A3; SLC24A4; SLC24A5 [PMID 2536298, 7631746, 9933641, 10444453, 16850186, 18166528 and 2 more]; SLC8A1; SLC8A2.
SLC9C2 controls transport of the chemical sodium(1+) [PMID 2536298, 7631746, 9933641, 10444453, 16850186].